1'-[1,2-diacyl-sn-glycero-3-phospho],3'-[1-acyl-sn-glycero-3-phospho]-glycerol + (9Z,12Z)-octadecadienoyl-CoA = 1'-[1,2-diacyl-sn-glycero-3-phospho],3'-[1-acyl,2-(9Z,12Z)-octadecadienoyl-sn-glycero-3-phospho]-glycerol + CoA
Rhea reaction RHEA:37675

Left side:
- 1'-[1,2-diacyl-sn-glycero-3-phospho],3'-[1-acyl-sn-glycero-3-phospho]-glycerol [2-monolysocardiolipin(2−)]: CHEBI:64743; formula C12H17O16P2R3, charge -2; SMILES [1*]C(=O)OC[C@H](COP(=O)([O-])OCC(O)COP(=O)([O-])OC[C@H](O)COC([3*])=O)OC([2*])=O
- (9Z,12Z)-octadecadienoyl-CoA [linoleoyl-CoA(4−)]: CHEBI:57383; formula C39H62N7O17P3S, charge -4; SMILES CCCCC/C=C\C/C=C\CCCCCCCC(=O)SCCNC(=O)CCNC(=O)[C@H](O)C(C)(C)COP(=O)([O-])OP(=O)([O-])OC[C@H]1O[C@@H](n2cnc3c(N)ncnc32)[C@H](O)[C@@H]1OP(=O)([O-])[O-]
Right side:
- 1'-[1,2-diacyl-sn-glycero-3-phospho],3'-[1-acyl,2-(9Z,12Z)-octadecadienoyl-sn-glycero-3-phospho]-glycerol [2'-linoleoylcardiolipin(2−)]: CHEBI:75205; formula C30H47O17P2R3, charge -2; SMILES *C(=O)OC[C@H](COP(=O)([O-])OCC(O)COP(=O)([O-])OC[C@@H](COC(*)=O)OC(=O)CCCCCCC/C=C\C/C=C\CCCCC)OC(*)=O
- CoA [coenzyme A(4−)]: CHEBI:57287; formula C21H32N7O16P3S, charge -4; SMILES CC(C)(COP(=O)([O-])OP(=O)([O-])OC[C@H]1O[C@@H](n2cnc3c(N)ncnc32)[C@H](O)[C@@H]1OP(=O)([O-])[O-])[C@@H](O)C(=O)NCCC(=O)NCCS
Reaction SMILES (left to right): [1*]C(=O)OC[C@H](COP(=O)([O-])OCC(O)COP(=O)([O-])OC[C@H](O)COC([3*])=O)OC([2*])=O.CCCCC/C=C\C/C=C\CCCCCCCC(=O)SCCNC(=O)CCNC(=O)[C@H](O)C(C)(C)COP(=O)([O-])OP(=O)([O-])OC[C@H]1O[C@@H](N2C=NC3=C2N=CN=C3N)[C@H](O)[C@@H]1OP(=O)([O-])[O-]>>*C(=O)OC[C@H](COP(=O)([O-])OCC(O)COP(=O)([O-])OC[C@@H](COC(*)=O)OC(=O)CCCCCCC/C=C\C/C=C\CCCCC)OC(*)=O.CC(C)(COP(=O)([O-])OP(=O)([O-])OC[C@H]1O[C@@H](N2C=NC3=C2N=CN=C3N)[C@H](O)[C@@H]1OP(=O)([O-])[O-])[C@@H](O)C(=O)NCCC(=O)NCCS
Status: approved, chemically balanced.
Specific form of: 1'-[1,2-diacyl-sn-glycero-3-phospho],3'-[1-acyl-sn-glycero-3-phospho]-glycerol + an acyl-CoA = a cardiolipin + CoA (RHEA:35839)
General form of 1 reaction(s):
- 1'-[1,2-di-(9Z,12Z-octadecadienoyl)-sn-glycero-3-phospho]-3'-[1-(9Z,12Z-octadecadienoyl)-sn-glycero-3-phospho]-glycerol + (9Z,12Z)-octadecadienoyl-CoA = 1',3'-bis-[1,2-di-(9Z,12Z-octadecadienoyl)-sn-glycero-3-phospho]-glycerol + CoA (RHEA:43672)

Enzymes curated in Swiss-Prot (4 proteins, 4 organisms):
- Mus musculus (Mouse): Lclat1, Lysocardiolipin acyltransferase 1 (Q3UN02; physiological direction left-to-right; experimental; PMID:15152008)
- Danio rerio (Zebrafish) (Brachydanio rerio): lclat1, Lysocardiolipin acyltransferase 1 (Q6NYV8; physiological direction left-to-right; by similarity)
- Gallus gallus (Chicken): LCLAT1, Lysocardiolipin acyltransferase 1 (Q5F3X0; physiological direction left-to-right; by similarity)
- Homo sapiens (Human): LCLAT1, Lysocardiolipin acyltransferase 1 (Q6UWP7; physiological direction left-to-right; by similarity)

Literature: PMID:12569106, PMID:15152008
